A compound

## Properties
- Formula: C5H7N3
- Exact mass: 109.0640
- Mol weight: 109.13

This compound is Brunfelsamidine.
KEGG compound C10133

## Cross-references
- CAS: 97744-98-4
- PubChem: 12319
- ChEBI: 3195
- KNApSAcK: C00002024
- NIKKAJI: J2.359.776D
